Organism: Homo sapiens

Ligands in cell-cell communication lists:
CALM3 (Calmodulin-3): listed by CellTalkDB, LIANA consensus; PMID 28174300
Dehydroepiandrosterone: listed by MEBOCOST, MetaLinksDB; metabolite nuclear receptor; metabolite activation; metabolite binding; score 969
Estradiol: listed by MEBOCOST, MetaLinksDB; metabolite nuclear receptor; metabolite activation; metabolite binding; score 999; metabolite inhibition; PMID 28490809, 9925803
Estriol: listed by MEBOCOST, MetaLinksDB; metabolite nuclear receptor; metabolite activation; metabolite binding; score 978; PMID 27471150
Estrone: listed by MEBOCOST, MetaLinksDB; metabolite nuclear receptor; metabolite activation; metabolite binding; score 980; PMID 9228655
IL25 (Interleukin-25): listed by NicheNet v1, Qiao 2014; predicted
1,2-Benzisothiazol-3(2H)-one: listed by MetaLinksDB; metabolite inhibition; score 700
1-Methyl-6-phenyl-1H-imidazo[4,5-b]pyridin-2-amine: listed by MetaLinksDB; metabolite binding; score 958; metabolite activation
16,17-Epiestriol: listed by MetaLinksDB; metabolite binding; score 515
16a-Hydroxyestrone: listed by MetaLinksDB; metabolite binding; score 818
17-Epiestriol: listed by MetaLinksDB; metabolite binding; score 393
17-Hydroxyprogesterone: listed by MetaLinksDB; metabolite binding; score 490
17a-Ethynylestradiol: listed by MetaLinksDB; metabolite activation; metabolite binding; score 995
17alpha-Estradiol: listed by MetaLinksDB; metabolite binding; score 994; metabolite inhibition; metabolite activation
2-Amino-3,8-dimethyl-3H-imidazo[4,5-f]quinoxaline: listed by MetaLinksDB; metabolite inhibition; score 700
2-Hydroxyestradiol: listed by MEBOCOST; metabolite nuclear receptor; PMID 27312859
25-Hydroxycholesterol: listed by MEBOCOST; metabolite nuclear receptor; PMID 21304949
27-Hydroxycholesterol: listed by MEBOCOST; metabolite nuclear receptor; PMID 33408073
5-Androstenediol: listed by MetaLinksDB; metabolite binding; score 687; score 688
5b-Dihydrotestosterone: listed by MetaLinksDB; metabolite binding; score 383
9-cis-Retinoic acid: listed by MetaLinksDB; metabolite binding; score 283
Acetaldehyde: listed by MetaLinksDB; metabolite binding; score 818
Aldosterone: listed by MetaLinksDB; metabolite binding; score 358
Allylestrenol: listed by MetaLinksDB; metabolite binding; score 800; metabolite activation
Androstanedione: listed by MetaLinksDB; metabolite binding; score 290
Androstenedione: listed by MetaLinksDB; metabolite binding; score 370
Androstenol: listed by MetaLinksDB; metabolite binding; score 501; score 496
BDNF (Neurotrophic factor BDNF precursor form): listed by NicheNet v1; predicted
Bexarotene: listed by MetaLinksDB; metabolite binding; score 274
Budesonide: listed by MetaLinksDB; metabolite binding; score 322
CELSR1 (Cadherin EGF LAG seven-pass G-type receptor 1): listed by NicheNet v1; predicted
CLCF1 (Cardiotrophin-like cytokine factor 1): listed by Qiao 2014
CXCL12 (Stromal cell-derived factor 1): listed by NicheNet v1; predicted
CYP19A1 (Aromatase): listed by OmniPath ligrecextra
Calcitriol: listed by MetaLinksDB; metabolite binding; score 925; metabolite inhibition
Calcium: listed by MetaLinksDB; metabolite binding; score 816
Chloride ion: listed by MetaLinksDB; metabolite binding; score 819; score 822
Cholic acid: listed by MetaLinksDB; metabolite binding; score 388
Crustecdysone: listed by MetaLinksDB; metabolite binding; score 862; metabolite activation
Cyclic AMP: listed by MetaLinksDB; metabolite activation; score 730
DHEA (made or released through UBASH3B): listed by CellChatDB v2; DHEA signalling; non-protein signaling
DSCAM (Cell adhesion molecule DSCAM): listed by NicheNet v1; predicted
DSG1 (Desmoglein-1): listed by NicheNet v1; predicted
Danazol: listed by MetaLinksDB; metabolite binding; score 937; metabolite inhibition; metabolite activation
Dehydroepiandrosterone (made or released through UBASH3B): listed by CellPhoneDB v5; Signaling by Dehydroepiandrosterone; ligand-receptor
Desogestrel: listed by MetaLinksDB; metabolite binding; score 800; metabolite activation
Desoximetasone: listed by MetaLinksDB; metabolite binding; score 389
Dexamethasone: listed by MetaLinksDB; metabolite binding; score 388
Dichlorvos: listed by MetaLinksDB; metabolite inhibition; score 700
Dihydrotestosterone: listed by MetaLinksDB; metabolite binding; score 937; metabolite inhibition
Drospirenone: listed by MetaLinksDB; metabolite activation; score 800
E2 (made or released through CYP19A1): listed by CellChatDB v2; Estradiol signalling; non-protein signaling
E2 (made or released through HSD17B1): listed by CellChatDB v2; Estradiol signalling; non-protein signaling
Epitestosterone: listed by MetaLinksDB; metabolite binding; score 291
Estradiol (made or released through CYP19A1): listed by CellPhoneDB v5; Signaling by Steroids; ligand-receptor
Estradiol (made or released through HSD17B1): listed by CellPhoneDB v5; Signaling by Estradiol; ligand-receptor
Estramustine: listed by MetaLinksDB; metabolite binding; score 815; metabolite activation
Estrone sulfate: listed by MetaLinksDB; metabolite binding; score 969; metabolite activation
Ethynodiol Diacetate: listed by MetaLinksDB; metabolite binding; score 866; metabolite activation
Etonogestrel: listed by MetaLinksDB; metabolite binding; score 800; metabolite activation
Flunisolide: listed by MetaLinksDB; metabolite binding; score 294
Fluocinonide: listed by MetaLinksDB; metabolite binding; score 437
Fluorometholone: listed by MetaLinksDB; metabolite binding; score 249
Fluoxymesterone: listed by MetaLinksDB; metabolite binding; score 800; metabolite inhibition
Flurandrenolide: listed by MetaLinksDB; metabolite binding; score 346
Fluticasone propionate: listed by MetaLinksDB; metabolite binding; score 385
Fulvestrant: listed by MetaLinksDB; metabolite binding; score 800; metabolite inhibition
Glycerol: listed by MetaLinksDB; metabolite binding; score 838
HSD17B1 (17-beta-hydroxysteroid dehydrogenase type 1): listed by OmniPath ligrecextra
HSD17B2 (17-beta-hydroxysteroid dehydrogenase type 2): listed by Pavlicev 2017
Hydrogen carbonate: listed by MetaLinksDB; metabolite binding; score 844
IGF1 (Insulin-like growth factor 1): listed by NicheNet v1; predicted
Isoursodeoxycholic acid: listed by MetaLinksDB; metabolite binding; score 393
Lapatinib: listed by MetaLinksDB; metabolite inhibition; score 964
Levonorgestrel: listed by MetaLinksDB; metabolite binding; score 828; metabolite activation
Liothyronine: listed by MetaLinksDB; metabolite binding; score 418
Lipoxin A4: listed by MEBOCOST; metabolite nuclear receptor; PMID 24587003
Lithocholic acid: listed by MetaLinksDB; metabolite binding; score 571
Medroxyprogesterone: listed by MetaLinksDB; metabolite activation; score 800
Mestranol: listed by MetaLinksDB; metabolite binding; score 941; metabolite activation
Methylparaben: listed by MetaLinksDB; metabolite inhibition; score 700
Methyltestosterone: listed by MetaLinksDB; metabolite binding; score 352
Mifepristone: listed by MetaLinksDB; metabolite binding; score 969
NPPA (Natriuretic peptides A): listed by NicheNet v1; predicted
Nandrolone: listed by MetaLinksDB; metabolite binding; score 440
Norethindrone: listed by MetaLinksDB; metabolite binding; score 930; metabolite inhibition
Norgestimate: listed by MetaLinksDB; metabolite binding; score 800; metabolite activation
Oleic acid: listed by MetaLinksDB; metabolite binding; score 388
PA(16:0/16:0): listed by MetaLinksDB; metabolite binding; score 484
Paclitaxel: listed by MetaLinksDB; metabolite inhibition; score 911
Permethrin: listed by MetaLinksDB; metabolite activation; score 700
Polyethylene glycol: listed by MetaLinksDB; metabolite binding; score 817
Prednisolone: listed by MetaLinksDB; metabolite binding; score 306
Progesterone: listed by MetaLinksDB; metabolite binding; score 995; metabolite inhibition; metabolite activation
Propyl gallate: listed by MetaLinksDB; metabolite activation; score 700
Quinestrol: listed by MetaLinksDB; metabolite binding; score 800; metabolite activation
S-Carboxymethyl-L-cysteine: listed by MetaLinksDB; metabolite binding; score 800
Spironolactone: listed by MetaLinksDB; metabolite binding; score 474
Stanozolol: listed by MetaLinksDB; metabolite binding; score 640
Stearic acid: listed by MetaLinksDB; metabolite activation; score 789
Sulfate: listed by MetaLinksDB; metabolite binding; score 819
TFF1 (Trefoil factor 1): listed by NicheNet v1; predicted
Testosterone: listed by MetaLinksDB; metabolite binding; score 987; metabolite inhibition; metabolite activation
Testosterone Propionate: listed by MetaLinksDB; metabolite binding; score 399
Trilostane: listed by MetaLinksDB; metabolite binding; score 816
UBASH3B (Ubiquitin-associated and SH3 domain-containing protein B): listed by OmniPath ligrecextra
Valproic acid: listed by MetaLinksDB; metabolite activation; score 728
all-trans-Retinoic acid: listed by MetaLinksDB; metabolite binding; score 596
beta-Sitostenone: listed by MetaLinksDB; metabolite binding; score 800

Receptor: ESR1
Protein name: Estrogen receptor